3-deoxy-D-manno-octulosonate biosynthesis in Verminephrobacter eiseniae (strain EF01-2)

Class: Carbohydrate biosynthesis

Sub-pathway: 3-deoxy-D-manno-octulosonate from D-ribulose 5-phosphate
Step 2 of 3: 2-dehydro-3-deoxyphosphooctonate aldolase, gene kdsA (Veis_2652), UniProt A1WL88, EC 2.5.1.55
  D-arabinose 5-phosphate + phosphoenolpyruvate + H2O = 3-deoxy-alpha-D-manno-2-octulosonate-8-phosphate + phosphate [RHEA:14053]
  Location: Cytoplasm
  Evidence for the pathway: by sequence model
